Drug: Ceftaroline fosamil (USAN/INN)
KEGG drug D08884
Also called: Teflaro (TN)

## Properties
  Formula: C22H21N8O8PS4. C2H4O2. H2O
  Exact mass: 762.0420
  Mol weight: 762.76

## Efficacy
  Antibacterial, Cell wall biosynthesis inhibitor

## Targets
  penicillin binding protein

## Pathways of the targets
  Peptidoglycan biosynthesis (ko00550)

## Class
  Antibacterial
  DG01710  beta-Lactam antibiotic
  DG01714  Cephalosporin skeleton group
  DG01488  Cephem
  DG01804  Oxyimino beta-lactam

## Classification
  Anatomical Therapeutic Chemical (ATC) classification > J ANTIINFECTIVES FOR SYSTEMIC USE > J01 ANTIBACTERIALS FOR SYSTEMIC USE > J01D OTHER BETA-LACTAM ANTIBACTERIALS > J01DI Other cephalosporins and penems > J01DI02 Ceftaroline fosamil
  USP drug classification > Antibacterials > Beta-lactam, Cephalosporins > Ceftaroline Fosamil
  Drug groups > Antibacterial > DG01710  beta-Lactam antibiotic > DG01714  Cephalosporin skeleton group > DG01488  Cephem
  Drug groups > Antibacterial > DG01804  Oxyimino beta-lactam
  Drug classes > Antibacterial > DG01488  Cephem
  Antimicrobials > Antibacterials > Cell wall biosynthesis inhibitor, beta-lactam > Other cephalosporin
  Antimicrobials abbreviations > Antibacterials > Cell wall biosynthesis inhibitor, beta-lactam > Other cephalosporin
  New drug approvals in the USA [br08319.html] > New molecular entities and new therapeutic biological products
  New drug approvals in Europe [br08329.html] > European public assessment reports (EPAR) authorised medicine
  New drug approvals in the USA, Europe and Japan [br08328.html] > Approval dates by FDA, EMA and PMDA

## Comment
  ATC code: J01DI02
  Product: D08884<US>

## Cross-references
  CAS: 866021-48-9
  PubChem: 96025567
  ChEBI: 70714
  LigandBox: D08884
